Organism: Homo sapiens

Regulation collected from pathway and interaction resources:
- Signalling regulators without a cited paper, each activates [this gene product]: XRN1 [Wang]
- AR (Androgen receptor) regulates transcription of [this gene product] [HTRIdb; PMID 20610535]
- Binding partners, no direction known: EXOSC5 [HPRD, SPIKE; PMID 15231747, 16189514]; HNRNPD [HPRD, SPIKE; PMID 15231747, 17145710]; LSM1 [HINT, HPRD, SPIKE, Wang; PMID 19628699, 33961781, 11920408, 16189514]; LSM2 [HINT, HPRD, SPIKE, Wang; PMID 19628699, 33961781, 11920408, 16189514]; LSM3 [HINT, HPRD, HuRI, IntAct, SPIKE, Wang; PMID 33961781, 11920408, 15231747, 32296183, 16189514]; LSM4 [SPIKE, Wang; PMID 16189514]; LSM6 [HINT, HPRD, HuRI, IntAct, Lit-BM-17, SPIKE, Wang; PMID 26912367, 28781166, 30315277, 30975767, 33243851, 33961781, 34133714, 38658629, 38778104, 11920408, 15231747, 22365833, 25416956, 32296183, 16189514]; LSM7 [HINT, HPRD, HuRI, IntAct, Lit-BM-17, SPIKE; PMID 26912367, 28781166, 30315277, 30975767, 33243851, 33961781, 34133714, 38658629, 38778104, 11591653, 11920408, 15231747, 22365833, 25416956, 31515488, 32296183, 17145710]; SMN1 [HPRD, SPIKE; PMID 10851237, 16189514]; SNRPE [HINT, HPRD, HuRI, IntAct, SPIKE; PMID 33961781, 34133714, 15231747, 32296183, 16189514]; SNRPF [HINT, HPRD, HuRI, IntAct, Lit-BM-17; PMID 33961781, 34133714, 15231747, 22365833, 25416956, 32296183]

Intercellular roles and location: intracellular

Target: LSM5
Identifier: Q9Y4Y9
Protein name: U6 snRNA-associated Sm-like protein LSm5